Category: Neuroblastoma cells
Organism: Homo sapiens
Source: Vesiclepedia, tissue

Members (655):
2, A2M, ABCB1, ACLY, ACOT7, ACR, ACTA2, ACTB, ACTN1, ACTN4, ACTR1A, ACTR2, ACTR3, ADA2, ADAMTS13, ADGRE1, ADGRG1, ADRB2, AGL, AGO2, AHCY, AHNAK, AHSG, AKAP12, ALB, ALDH16A1, ALDH6A1, ALDOA, ANO1, ANXA2, ANXA4, ANXA5, ANXA6, AP2A2, APEH, APMAP, APOA1, APOE, ARCN1, ARF5, ARHGAP36, ARPC4, ASAH1, ASXL2, ATIC, ATP12A, ATP13A1, ATP1A1, ATP1A3, ATP2A2
ATP2B1, ATP5F1A, ATP5F1B, ATP6V1B2, ATP6V1E1, BANF1, BASP1, BDP1, BLMH, BLVRB, BROX, BSG, BTF3, C3, C4A, C4B, CABP1, CAD, CALM1, CALM2, CALM3, CALR, CAND1, CANX, CAPNS1, CAPZA1, CAPZA2, CAV1, CBR1, CCDC171, CCDC80, CCT2, CCT3, CCT4, CCT5, CCT6A, CCT7, CCT8, CD151, CD276, CD59, CD81, CD9, CDC42, CDCA2, CDH2, CDK6, CENPE, CENPF, CEP170
CFL1, CHD3, CHGA, CHLSN, CHMP4B, CKB, CKMT1A, CLCF1, CLEC11A, CLTA, CLTC, CNP, CNTFR, CNTN1, COL26A1, COL6A1, COPA, COPS4, COPS8, CORO1A, CPA1, CPN1, CPNE3, CPT1A, CRABP2, CRMP1, CSNK2A2, CSNK2B, CSTA, CTNNA1, CTSB, CXADR, CYB561, CYB5R3, DARS1, DBH, DCAF17, DCD, DCHS1, DCTN1, DCTN2, DDB1, DDC, DDX1, DDX39B, DHX15, DHX9, DIP2B, DLST, DNAH10
DNAJA1, DNAJA2, DNAJB11, DNAJC5, DPYSL2, DPYSL4, DYNC1H1, DYNC1I2, DZIP1, EDC4, EEF1A1, EEF1A2, EEF1G, EEF2, EHD1, EHD3, EIF3A, EIF4A1, ELAVL4, EMILIN1, EML4, ENO1, ENO2, EZR, F13A1, F2, F5, F8, FASN, FERMT3, FGG, FHDC1, FIGNL1, FLNA, FLNB, FLNC, FLOT1, FN1, FSCN1, FTH1, FTL, FYN, GANAB, GAPDH, GAPDHS, GCC1, GDI1, GDI2, GEMIN4, GFRA2
GHITM, GIT1, GJC1, GLB1, GLIPR2, GLUD1, GNAI1, GNAI2, GNAI3, GNAL, GNAS, GNB1, GNB2, GOT2, GPATCH11, GPC6, GPI, GPX3, GRB2, GSN, GSTM2, H1-1, H1-10, H1-2, H1-5, H2AC1, H2AC12, H2AC4, H2AC6, H2AZ2, H2BC12, H2BC3, H2BC5, H2BC7, H3-3A, H3C11, H4C4, HACD3, HADHA, HARS1, HBA2, HBB, HEMGN, HGD, HIF3A, HNRNPA1, HNRNPA2B1, HNRNPC, HNRNPD, HNRNPH1
HNRNPLL, HNRNPM, HNRNPU, HP1BP3, HSP90AA1, HSP90AB1, HSP90B1, HSPA1A, HSPA1B, HSPA1L, HSPA2, HSPA4, HSPA5, HSPA8, HSPB1, HSPD1, HTATSF1, HTT, IARS2, IBTK, IDH3A, IGF2BP1, IGF2BP3, IGF2R, IGFALS, IGSF3, IGSF8, ILF2, ILF3, ILK, IMPDH1, INSYN2A, IPO7, ISYNA1, ITGA1, ITGB1, ITGB3, ITIH2, JCHAIN, KALRN, KCNIP3, KIF26B, KIF5B, KLHL17, KPNB1, KRT1, KRT10, KRT2, KRT77, KRT9
LAMP1, LAP3, LDHA, LDHAL6A, LDHB, LGALS1, LGALS3, LGALS3BP, LIMS1, LMNA, LRP1, LRP1B, LRPPRC, LUM, MACROH2A2, MAP1A, MAP1B, MAP3K5, MAP4K4, MAPRE2, MARCKS, MARCKSL1, MARK2, MARS1, MATR3, MCCC1, MCM2, MCM6, MCM7, MDK, ME2, MECOM, MFGE8, MIF, MRPL23, MRPL43, MRPL49, MSN, MTHFD1, MVB12A, MVB12B, MYH10, MYH11, MYH9, MYL12A, MYL12B, NAP1L1, NAP1L4, NASP, NCAM1
NCL, NEB, NEDD4L, NIBAN1, NIF3L1, NNT, NPLOC4, NPM1, NUDT21, NWD1, OLA1, OPN1MW, OPN1MW2, OR4C16, OR6C3, P4HB, PA2G4, PABPC1, PACSIN2, PAICS, PARP1, PARVA, PARVB, PCBP1, PCBP2, PDCD1LG2, PDCD6IP, PDIA3, PDIA6, PECAM1, PFN1, PGAM1, PGD, PGK1, PGRMC1, PHB1, PHGDH, PIK3R2, PIN4, PKM, PLCE1, PLEC, PLEK, PLTP, PLXNA2, PLXNA3, PLXNB2, PPIA, PPIAL4A, PPIB
PPP1CA, PPP2R1A, PRDX1, PRDX2, PRDX3, PRDX4, PRDX6, PRKACB, PRKCSH, PRKDC, PRMT1, PROM1, PROX2, PRPF8, PRRC2C, PRSS1, PRUNE2, PSAP, PSMA1, PSMA2, PSMA3, PSMA4, PSMA5, PSMA6, PSMA7, PSMB1, PSMB2, PSMB3, PSMB4, PSMB5, PSMB6, PSMB7, PSMC2, PSMC5, PSMD1, PSMD11, PSMD13, PSMD14, PSMD2, PSMD3, PSMD6, PSME1, PSME2, PSME3, PTBP1, PTGFRN, PURA, PXDN, RAB11A, RAB11B
RAB1A, RAB35, RAB7A, RAB8A, RAC1, RAC2, RACK1, RALA, RALY, RAN, RANBP2, RAP1A, RAP1B, RAP2B, RHOA, RO60, RPL10, RPL10A, RPL10L, RPL11, RPL12, RPL13, RPL13A, RPL14, RPL15, RPL17, RPL18, RPL18A, RPL19, RPL21, RPL22, RPL23, RPL23A, RPL24, RPL26L1, RPL27, RPL27A, RPL28, RPL29, RPL3, RPL30, RPL31, RPL32, RPL35, RPL35A, RPL36, RPL3L, RPL4, RPL5, RPL6
RPL7, RPL7A, RPL8, RPL9P8, RPLP0, RPLP1, RPLP2, RPS10, RPS11, RPS12, RPS13, RPS14, RPS15, RPS15A, RPS16, RPS17, RPS18, RPS19, RPS2, RPS20, RPS23, RPS24, RPS25, RPS26, RPS3, RPS3A, RPS4X, RPS5, RPS6, RPS7, RPS8, RPS9, RPSA, RTN4, RUVBL1, RUVBL2, RYR3, SBF1, SBF2, SCAMP3, SCN11A, SDCBP, SEC22B, SEPTIN11, SEPTIN2, SEPTIN7, SEPTIN9, SERBP1, SERPINF1, SF3B1
SF3B3, SFPQ, SLC16A1, SLC1A5, SLC25A3, SLC25A5, SLC25A6, SLC29A1, SLC2A1, SLC3A2, SMC2, SND1, SNRPD1, SNRPD3, SNU13, SPATA19, SPTBN1, SRP14, SRP9, SRSF3, SSBP1, SSRP1, ST13, STARD9, SULF2, SUMO2, SYNCRIP, SYNE1, SYNE2, SYT1, SZT2, TAF6L, TAF9, TAGLN2, TCP1, TECR, TENM4, TF, TFRC, THRB, THY1, TLN1, TMCO1, TMED10, TMEM198, TMEM33, TOP1, TPI1, TPM4, TPP2
TPR, TPX2, TRIM28, TRIM56, TRPM7, TRRAP, TSG101, TSN, TSPAN14, TSPAN18, TSPAN4, TSPAN5, TSPAN6, TSPAN9, TTYH3, TUBA1A, TUBA1B, TUBA4A, TUBB, TUBB1, TUBB2A, TUBB2B, TUBB3, TUBB4B, TXN, UBA52, UBR5, UCHL1, UGP2, VAMP2, VAMP7, VCAN, VCL, VCP, VGF, VPS28, VPS37B, VPS37C, VPS4A, VTA1, VTI1A, VTN, XPO1, XPOT, XRCC5, XRCC6, YBX1, YBX3, YWHAE, YWHAG
YWHAH, YWHAQ, YWHAZ, ZPBP, ZSWIM1